Pathway figure: Potential mechanism of ROS-PARP-1-RelA signaling of cytokine gene expression in T
Paper: Trypanosoma cruzi Induces the Reactive Oxygen Species-PARP-1-RelA Pathway for Up-regulation of Cytokine Expression in Cardiomyocytes. Xueqing Ba, et al. J Biol Chem. 2010 Apr 9;285(15):11596-11606. PMC2857037, FIGURE 9
Possible Homo sapiens genes, matched automatically to the figure's text: JTB, NFKB1, PARP11

Caption: Potential mechanism of ROS-PARP-1-RelA signaling of cytokine gene expression in T. cruzi-infected cardiomyocytes. ROS induced by T. cruzi infection elicit nuclear DNA damage and PARP-1 activation that then sustains an autocatalytic cycle of mitochondrial and intracellular ROS production, PARP-1 activation, and PAR formation. ROS (produced in response to T. cruzi infection) and by PARP-1/PAR-dependent mitochondrial alterations provide primary and secondary stimuli, respectively, for nuclear translocation of NF-κB, NF-κB activation, and cytokine gene expression. PARP-1 activation and enhanced PAR modification of p65-associated proteins may also signal optimal transcriptional activation of NF-κB-dependent pro-inflammatory gene expression.
